Relations of Homo sapiens CCL22 in Comparative Toxicogenomics Database, through Pathway Commons
Gene-to-gene relations here were derived automatically, often by joining two papers through a shared chemical. They need not mean that one gene acts on the other.

CCL22 has its expression controlled by CD80 [PMID 12023397]; CD86 [PMID 12023397]; IFNG; TNF.
CCL22 has its state changed by IFNG; TNF.
CCL22 is affected by Arsenic Trioxide [PMID 19128835, 19350554, 19828696]; BKM120 [PMID 36139627]; Bandrowski's base [PMID 18202158]; Lactic Acid [PMID 30851411]; N(alpha)-methyl-L-tryptophan [PMID 31054353]; N,N,N',N'-tetrakis(2-pyridylmethyl)ethylenediamine [PMID 19013360]; N-acetyl-L-cysteine [PMID 19350554]; Resveratrol [PMID 23224687, 23557933]; S-(1,2-dichlorovinyl)-L-cysteine [PMID 35811015]; SB-202190 [PMID 28949055]; Vincristine [PMID 23649840]; all-trans-retinoic acid [PMID 19828696, 33167477]; allopurinol [PMID 28949055]; alloxanthine [PMID 28949055]; aripiprazole [PMID 31476115]; benzo[a]pyrene [PMID 27901495]; beta-naphthoflavone [PMID 32858204]; cannabidiol [PMID 31250491]; cannabinoid [PMID 31250491]; dichromium trioxide [PMID 24885771]; ethyl methanesulfonate [PMID 23649840]; ferric oxide [PMID 24885771]; fexofenadine [PMID 21109747]; formaldehyde [PMID 23649840]; fragrance [PMID 24768652].
CCL22 is affected by hydralazine [PMID 17183730]; lipopolysaccharide [PMID 15665042, 16099135, 16366002, 26582142, 32800949, 35811015]; methyl methanesulfonate [PMID 23649840]; nickel atom [PMID 24768652, 25583101]; nickel dichloride [PMID 18437699]; nickel sulfate [PMID 12060402, 16166746, 18202158]; nifuroxazide [PMID 28949055]; ozone [PMID 26035830, 26342085, 27106289, 31476115, 34911549]; perfluorooctanoic acid [PMID 36326898]; pevonedistat [PMID 24634471]; prostaglandin E2 [PMID 16303787]; sodium arsenite [PMID 34032870]; sotorasib [PMID 36139627]; trametinib [PMID 36139627]; valproic acid [PMID 17183730, 37505509]; zearalenone [PMID 27757495].